1,2-(11Z-octadecenoyl)-sn-glycerol-3-phosphate (cpd33760) in ModelSEED biochemistry

formula C39H71O8P, charge -2, mass 698.959; SMILES CCCCCC/C=C\CCCCCCCCCC(=O)OC[C@H](COP(=O)([O-])[O-])OC(=O)CCCCCCCCC/C=C\CCCCCC; InChIKey LMYYBYHAZAFVTR-RLSIPVDZSA-L

Synonyms: 1,2-bis-cis-vaccenoyl phosphatidate; 1,2-bis-cis-vaccenoyl-phosphatidate; 1,2-dicis-vaccenoyl phosphatidate; 1,2-dicis-vaccenoyl-phosphatidate

MetaCyc CPD-18353

Formed in:
- Cis-vaccenoyl-ACPs + (Z)-11-octadecenoic acylglycerol 3-phosphate <=> ACP + 1,2-(11Z-octadecenoyl)-sn-glycerol-3-phosphate (rxn44960)
- (Z)-11-octadecenoic acylglycerol 3-phosphate + (Z)-11-octadecenoic acyl-CoA <=> CoA + 1,2-(11Z-octadecenoyl)-sn-glycerol-3-phosphate (rxn47373)